PTX3: pathway-derived functional interactions
Reactome functional interaction network. Organism: Homo sapiens.

- PTX3 is acted on by [expression control] JUN, NFKB1, RELA.